Organism: Escherichia coli O157:H7

Sub-pathway: putrescine from agmatine
Step 1 of 1: Agmatinase, gene speB (Z4281), UniProt P60652, EC 3.5.3.11
  agmatine + H2O = urea + putrescine [RHEA:13929]
  Cofactors: Mn(2+)
  Evidence for the pathway: by sequence model

Pathway: putrescine biosynthesis via agmatine pathway (amine and polyamine biosynthesis) in Escherichia coli O157:H7.
